PpGpp biosynthesis in Staphylococcus aureus (strain N315)

Class: Purine metabolism

Sub-pathway: ppGpp from GTP
Step 1 of 2: GTP pyrophosphokinase, gene relA (SA1460), UniProt Q99TL8, EC 2.7.6.5
  GTP + ATP = guanosine 3'-diphosphate 5'-triphosphate + AMP [RHEA:22088]
